Reaction: 3beta-Hydroxysterol + 1,2-Diacyl-sn-glycerol = 1-Acylglycerol + Steryl ester
Not balanced or not checked.

The same reaction in each source database:
- KEGG: 1,2-Diacyl-sn-glycerol + Sterol <=> 1-Acylglycerol + Steryl ester

Names: 1,2-diacyl-sn-glycerol:sterol O-acyltransferase; diacylglycerol--sterol O-acyltransferase
EC numbers: 2.3.1.73 (diacylglycerol--sterol O-acyltransferase)
Source identifiers: KEGG R02693
MetaNetX MNXR147760
